Curated chemical-gene interactions, Comparative Toxicogenomics Database
Organism: Homo sapiens

The compound results in increased expression of mRNA:
- ADI1, AHCY, ALG8, AMH, ANLN, ARHGAP8, ASNS, ASS1, ATF4, ATP5MK, ATRAID, AURKB, B2M, BANF1, BIRC5, CARS1, CCNA2, CCNB1, CCNB2, CCNG1, CCNH, CDK1, CDKN3, CEBPB, CHAC1, CHAC2, CHEK1, CIAO2B, CKS1B, CKS2, CLIC4, COASY, COX6B1, COX8A, DAD1, DBF4, DDIT3, DEK, DEPDC1B, EEF1B2, EIF3K, EIF4EBP1, EXOSC8, RUMY1, RUMY3, FBL, GATA2, GCLM, GDF15, GFUS, GLB1, GMNN, GPX4, GRB10, GSTP1, H1-2, H2AC11, H2AC15, H2AC19, H2AC6, H2AC8, H2AZ1, H2BC12, H2BC13, H2BC15, H2BC3, H2BC5, H2BC9, H3C10, H3C2, H3C3, H3C4, HBA2, HCST, HECTD2, HERPUD1, HES1, HEXB, HIKESHI, HMOX1, HSPA1B, HSPA6, HSPA8, HSPB1, HSPE1, IFI44L, IFRD1, IFRD2, IGFBP4, IKBIP, ITGAE, JMJD6, KDELR2, KIF15, KIF20A, LDHA, LSM2, LSM5, LSM6, MAD2L1, MCM7, MDK, ME1, MRPL12, MRPL14, MRPL19, MRPS17, MTHFD2, NCAPH, NDUFA1, NDUFA13, NDUFV3, NEK2, NME1, NME2, NOP58, NQO1, NR3C1, OAZ1, OIP5, OST4, OSTC, PARK7, PARP1, PDIA6, PGA5, PHGDH, POLE3, POLR2H, POLR2I, PPP1CB, PPP1CC, PRR11, PSAT1, PSENEN, PSMB3, PTTG1, RABGGTB, RALA, RHEBP1, RPL11, RPL17, RPL19, RPL22, RPL26, RPL27, RPL28, RPL3, RPL32, RPL35 (PMID 33512557)
- RPL36, RPL8, RPL9, RPS13, RPS18, RPS2, RPS20, RPS25, RPS27A, RPS27L, RPS3, RPS5, RPS7, RSL24D1, RWDD4, RXYLT1, S100A13, S100A4, SDHB, SEC11A, SEPTIN10, SERTAD1, SESN2, SLC25A5, SLC35F2, SLC7A5, SNAI2, SNHG8, SNRPD3, SNRPG, SPAG5, SPC25, TACC3, TAGLN, TMBIM6, TMED2, TMEM97, TNFRSF10B, TPX2, TRIB3, TTK, TXNDC5, TXNRD1, UBA52, UBB, UBE2C, UQCRQ, VKORC1, WARS1, ZFAND2A, ZRANB2 (PMID 33512557)
- KLHL24, PFKP (PMID 34642769)

The compound results in decreased expression of mRNA:
- ACADVL, AKR1B1, AKR7A2, ALDH2, AMDHD2, AMER1, APLP1, ARRDC4, ATMIN, B3GALT6, BCL2L13, BRD3, C2CD5, CALCOCO1, CALM1, CAMK2B, CAPS, CBLB, CD24, CDH10, CDH2, CDK5R1, CEL, CHMP6, CHRNA4, CIAO3, CLSTN1, CPSF4, CRK, CTNND1, CTTN, DAAM1, DDR1, DDX10, DDX42, DENND3, DLL4, DRD2, ELMOD1, ETV1, FAM13A, FZD1, GAA, GALNT3, GAP43, GLDC, GLI3, GNAI2, GPC1, GRIA2, GRIK5, GRM4, GSTM2, GUCY2C, GUSBP15, HEXA, HNRNPM, IGF1R, IGFBP2, IKZF1, ILK, INA, INSM1, KAT6B, KDM3A, KDM5B, KIF5C, KRT18, L1CAM, LILRB3, LMNA, LMOD1, LOXL1, MALAT1, MAP1B, MAP2, MAP6, MAPRE3, MED22, MLLT11, MORN2, MSI2, MUC1, NAV1, NCAM1, NCAN, MT-ND6, NHLH1, NOTCH3, NRCAM, NRG1, NRXN1, NTRK1, NUP88, OLFML2B, ONECUT1, OTUD7B, P2RX3, PCDHA9, PDE4C, PDGFB, PEBP1, PEG10, PIK3C2B, PINK1, PITPNA, PLSCR3, POU4F2, PPARA, PPP1R17, PRKACA, PRKN, RAB31, RAB6C, RBX1, RELN, RGPD1, ROCK1, SATB1, SCRN1, SEMA4B, SEMA6D, SLC17A6, SLC1A2, SLC2A6, SLIT2, SLITRK1, SMC1A, SOX4, SPDEF, SYP, TCF4, TCTA, TGFB3, TLK2, TM9SF3, TMEM185A, TMEM65, TNC, TOMM34, TPD52L2, TPR, TRIM13, TRPV1, TST, TUBB2B, TXNIP, UEVLD, USP7, WDTC1 (PMID 33512557)
- YWHAB, ZEB2, ZMIZ1, ZNF587 (PMID 33512557)
- DDC, VAPB (PMID 34642769)

Effects on cell and tissue processes:
- the compound affects ATP metabolic process, in Neurons, Cell Line, Transformed, Intracellular Space (PMID 33512557)
- the compound affects ATP metabolic process, in Hep G2 Cells, Cytoplasm (PMID 34642769)
- [the compound affects ATP metabolic process] which results in decreased abundance of Adenosine Triphosphate, in Neurons, Cell Line, Transformed, Intracellular Space (PMID 33512557)
- [the compound affects ATP metabolic process] which results in decreased abundance of Adenosine Triphosphate, in Hep G2 Cells, Cytoplasm (PMID 34642769)
- the compound results in increased cell death, in Hep G2 Cells, Spheroids, Cellular (PMID 32607615)
- the compound results in decreased cell population proliferation, in Hep G2 Cells (PMID 34642769)
- [Galactose results in increased susceptibility to the compound] which results in decreased cellular metabolic process, in Hep G2 Cells (PMID 32607615, 34642769)
- the compound results in decreased cellular metabolic process, in Kidney, Cell Line, Transformed (PMID 32607615)
- the compound results in decreased cellular respiration, in Kidney, Cell Line, Transformed (PMID 32607615)
- the compound results in decreased cellular respiration, in Hep G2 Cells (PMID 32607615)
- the compound results in decreased cellular respiration, in Neurons, Cell Line, Transformed, Mitochondria (PMID 33512557)
- the compound results in increased glycolytic process, in Kidney, Cell Line, Transformed (PMID 32607615)
- the compound results in increased glycolytic process, in Hep G2 Cells (PMID 32607615)
- the compound results in decreased neuron projection development, in Neurons, Cell Line, Transformed (PMID 33512557)
- the compound affects regulation of mitochondrial membrane potential, in Kidney, Cell Line, Transformed, Mitochondria (PMID 32607615)
- the compound affects regulation of mitochondrial membrane potential, in Hep G2 Cells, Mitochondria (PMID 32607615, 34642769)
- the compound affects regulation of mitochondrial membrane potential, in Neurons, Cell Line, Tumor, Mitochondria (PMID 33512557)

Compound: pyrimidifen (MeSH C476509)
